Relations of Homo sapiens DPY19L2P1 in Comparative Toxicogenomics Database, through Pathway Commons

DPY19L2P1 is affected by (+)-catechin [PMID 24763279]; Arsenic [PMID 25304211]; aristolochic acid A [PMID 33212167]; benzo[a]pyrene [PMID 32234424]; nickel sulfate [PMID 22714537]; sunitinib [PMID 31533062]; triclosan [PMID 30510588].